# CHL1
Organism: Homo sapiens
Protein name: Neural cell adhesion molecule L1-like protein

Receptors in cell-cell communication lists:
- CHL1 (Neural cell adhesion molecule L1-like protein): listed by CellPhoneDB v5, ICELLNET v2; adhesion-adhesion; PMID 35922511
- L1CAM (Neural cell adhesion molecule L1): listed by CellPhoneDB v5, ICELLNET v2; adhesion-adhesion; Cell adhesion; PMID 35922511
- SIRPA (Tyrosine-protein phosphatase non-receptor type substrate 1): listed by Cellinker (via LIANA), NicheNet v2
- TMEM132A (Transmembrane protein 132A): listed by Cellinker (via LIANA), NicheNet v2
- CNTN1 (Contactin-1): listed by NicheNet v2
- CNTN5 (Contactin-5): listed by NicheNet v2